Reaction: dTDP-L-oleandrose + Avermectin A1b monosaccharide <-> dTDP + Avermectin A1b (SABIO-RK)
Pathways: Biosynthesis of 12-, 14- and 16-membered macrolides; Biosynthesis of secondary metabolites; Metabolic pathways
KEGG Reaction: R06499